CRH: pathway-derived functional interactions
Reactome functional interaction network. Organism: Homo sapiens.

- CRH is acted on by [catalysis, same complex, shared input] GNAS, GNB1, GNG2.
- CRH is acted on by [catalysis, shared input] ADORA2B.
- CRH is acted on by [expression control] REST.
- CRH is functionally linked, without direction, to [same complex, shared input] CRHBP, CRHR1, CRHR2.